Virtual Cell model, repository virtualcell/vcdb: PDGF gradient sensing

This is an expanded version of the model described in: Schneider, I. C. and J. M. Haugh. 2005. Quantitative elucidation of a distinct spatial gradient-sensing mechanism in fibroblasts. J Cell Biol 171:883-892.

Compartments: cytosol; nucleus; extracellular; plasma_membrane; nuclear_membrane

Species
- PI3K_cytosol [cytosol]: initial 0.005
- GFP_AktPH_cytosol [cytosol]: initial 0.4738
- C2_PI3K_plasma_membrane [plasma_membrane]: initial 0
- C2_PI3K2_plasma_membrane [plasma_membrane]: initial 0
- PIP3_plasma_membrane [plasma_membrane]: initial 35.93
- PIP3_AktPH_plasma_membrane [plasma_membrane]: initial 17.02
- GFP_AktPH_nucleus [nucleus]: initial 0.4738
- enzyme_factor_plasma_membrane [plasma_membrane]: initial ((z <  - 0.1) * (t < 1800.0))
- PDGF_gradient_extracellular [extracellular]: initial ((1.0 + (0.016666666666666666 * x)) * (t < 1200.0))
- R_factor_plasma_membrane [plasma_membrane]: initial 1
- C1_plasma_membrane [plasma_membrane]: initial 0
- PI3K_nucleus [nucleus]: initial 0
- C2_plasma_membrane [plasma_membrane]: initial 0
- PDGF_uniform_extracellular [extracellular]: initial (t > 1200.0)
- R_plasma_membrane [plasma_membrane]: initial 130

Reactions
1. basal PIP3 synthesis: (nothing) => PIP3_plasma_membrane [plasma_membrane]
   modifier: PI3K_cytosol [cytosol] (raises the rate)
   rate = (Kbasal_pi3k * PI3K_cytosol)
   with Kbasal_pi3k = 120 molecules.um-2.uM-1.s-1
   in plasma_membrane
2. C1 dimerization: 2 C1_plasma_membrane [plasma_membrane] <=> C2_plasma_membrane [plasma_membrane]
   rate = (KxR0 * (C1_plasma_membrane ^ 2.0) / R0)
   with KxR0 = 0.005 s-1, R0 = 130 molecules.um-2
   in plasma_membrane
3. R turnover: R_plasma_membrane [plasma_membrane] => (nothing)
   rate = (Kt * R_plasma_membrane)
   with Kt = 0.000333 s-1
   in plasma_membrane
4. C1 turnover: C1_plasma_membrane [plasma_membrane] => (nothing)
   rate = (Kt * C1_plasma_membrane)
   with Kt = 0.000333 s-1
   in plasma_membrane
5. C2_PI3K2 uncoupling: C2_PI3K2_plasma_membrane [plasma_membrane] <=> R_plasma_membrane [plasma_membrane] + C1_plasma_membrane [plasma_membrane] + 2 PI3K_cytosol [cytosol]
   rate = (Kminusx * C2_PI3K2_plasma_membrane)
   with Kminusx = 0.00116667 s-1
   in plasma_membrane
6. C2_PI3K uncoupling: C2_PI3K_plasma_membrane [plasma_membrane] <=> R_plasma_membrane [plasma_membrane] + C1_plasma_membrane [plasma_membrane] + PI3K_cytosol [cytosol]
   rate = (Kminusx * C2_PI3K_plasma_membrane)
   with Kminusx = 0.00116667 s-1
   in plasma_membrane
7. PIP3 degradation: PIP3_plasma_membrane [plasma_membrane] => (nothing)
   rate = (K3pi * PIP3_plasma_membrane)
   with K3pi = 0.0167 s-1
   in plasma_membrane
8. GFP_AktPH binding: GFP_AktPH_cytosol [cytosol] + PIP3_plasma_membrane [plasma_membrane] <=> PIP3_AktPH_plasma_membrane [plasma_membrane]
   rate = (((Kf * GFP_AktPH_cytosol) * PIP3_plasma_membrane) - (Kr * PIP3_AktPH_plasma_membrane))
   with Kf = 1 s-1.uM-1, Kr = 1 s-1
   in plasma_membrane
9. C2_PI3K2 internalization: C2_PI3K2_plasma_membrane [plasma_membrane] <=> 2 PI3K_cytosol [cytosol]
   rate = (Ke * C2_PI3K2_plasma_membrane)
   with Ke = 0.0025 s-1
   in plasma_membrane
10. R synthesis: (nothing) => R_plasma_membrane [plasma_membrane]
   modifier: R_factor_plasma_membrane [plasma_membrane] (raises the rate)
   rate = (Kt * R0 * R_factor_plasma_membrane)
   with Kt = 0.000333 s-1, R0 = 130 1
   in plasma_membrane
11. PDGF binding: R_plasma_membrane [plasma_membrane] <=> C1_plasma_membrane [plasma_membrane]
   modifiers: PDGF_gradient_extracellular [extracellular] (raises the rate), PDGF_uniform_extracellular [extracellular] (raises the rate)
   rate = (Kr * ((((L_mid * PDGF_gradient_extracellular) + (L_uni * PDGF_uniform_extracellular)) * R_plasma_membrane / KD) - C1_plasma_membrane))
   with L_uni = 0.01 1, Kr = 0.1 s-1, KD = 0.0015 uM, L_mid = 0.01 1
   in plasma_membrane
12. PI3K2 binding: C2_PI3K_plasma_membrane [plasma_membrane] + PI3K_cytosol [cytosol] <=> C2_PI3K2_plasma_membrane [plasma_membrane]
   rate = ((Kon * C2_PI3K_plasma_membrane * PI3K_cytosol) - (2.0 * Koff * C2_PI3K2_plasma_membrane))
   with Koff = 0.02 s-1, Kon = 5 uM-1.s-1
   in plasma_membrane
13. C2 internalization: C2_plasma_membrane [plasma_membrane] => (nothing)
   rate = (Ke * C2_plasma_membrane)
   with Ke = 0.0025 s-1
   in plasma_membrane
14. C2_PI3K internalization: C2_PI3K_plasma_membrane [plasma_membrane] <=> PI3K_cytosol [cytosol]
   rate = (Ke * C2_PI3K_plasma_membrane)
   with Ke = 0.0025 s-1
   in plasma_membrane
15. PI3K binding: C2_plasma_membrane [plasma_membrane] + PI3K_cytosol [cytosol] <=> C2_PI3K_plasma_membrane [plasma_membrane]
   rate = ((2.0 * Kon * C2_plasma_membrane * PI3K_cytosol) - (Koff * C2_PI3K_plasma_membrane))
   with Koff = 0.02 s-1, Kon = 5 uM-1.s-1
   in plasma_membrane
16. C2 uncoupling: C2_plasma_membrane [plasma_membrane] <=> R_plasma_membrane [plasma_membrane] + C1_plasma_membrane [plasma_membrane]
   rate = (Kminusx * C2_plasma_membrane)
   with Kminusx = 0.00116667 s-1
   in plasma_membrane
17. activated PIP3 synthesis: (nothing) => PIP3_plasma_membrane [plasma_membrane]
   modifiers: C2_PI3K_plasma_membrane [plasma_membrane] (raises the rate), C2_PI3K2_plasma_membrane [plasma_membrane] (raises the rate), enzyme_factor_plasma_membrane [plasma_membrane] (raises the rate)
   rate = (Kcat_pi3k * (C2_PI3K_plasma_membrane + (2.0 * C2_PI3K2_plasma_membrane)) * enzyme_factor_plasma_membrane)
   with Kcat_pi3k = 10 um2.molecules-1.s-1
   in plasma_membrane
18. PI3K nuclear flux: PI3K_cytosol [cytosol] <=> PI3K_nucleus [nucleus]
   rate = (KcPI3K * (PI3K_cytosol - PI3K_nucleus))
   with KcPI3K = 0 um.s-1
   in nuclear_membrane
19. GFP_AktPH nuclear flux: GFP_AktPH_cytosol [cytosol] <=> GFP_AktPH_nucleus [nucleus]
   rate = (Kc * (GFP_AktPH_cytosol - GFP_AktPH_nucleus))
   with Kc = 0.03 um.s-1
   in nuclear_membrane